LINC02436 (Homo sapiens): relations recorded in Comparative Toxicogenomics Database

LINC02436 is affected by cadmium atom [PMID 35301059].